bisphenol A
Ursus maritimus, Comparative Toxicogenomics Database, MeSH C006780

Bisphenol A results in increased activity of protein:
- NR1I2 (PMID 25680588)

Interactions in context:
- bisphenol A inhibits the reaction [Rosiglitazone results in increased activity of PPARG protein] (PMID 27602593)
